CBFB (core-binding factor subunit beta)
Homo sapiens, OmniPath curated transcription factor targets

Targets, with the resources that list them (4):
- RUNX3 (RUNX family transcription factor 3): CollecTRI, TRRUST; PMID 24648201
- RUNX2 (RUNX family transcription factor 2): CollecTRI, TRRUST; PMID 24648201
- GATA1 (GATA binding protein 1): CollecTRI, TRRUST; PMID 8683991
- RUNX1 (RUNX family transcription factor 1): CollecTRI, TRRUST; PMID 24648201
